Tetradecanoylphorbol Acetate (part 6 of 18)
Homo sapiens, Comparative Toxicogenomics Database, MeSH D013755

- [dibenzo(a,i)pyrene co-treated with Ionomycin co-treated with Tetradecanoylphorbol Acetate] results in decreased expression of IL2 mRNA (PMID 29594315)
- [Dibutyl Phthalate co-treated with Ionomycin co-treated with Tetradecanoylphorbol Acetate] results in decreased expression of IL2 mRNA (PMID 29594315)
- [Dichloroacetic Acid co-treated with Tetradecanoylphorbol Acetate co-treated with Ionomycin] results in increased expression of IL2 mRNA (PMID 26343699)
- [Dichloroacetic Acid co-treated with Tetradecanoylphorbol Acetate co-treated with Ionomycin] results in increased expression of IL2 protein (PMID 26343699)
- Diclofenac affects the reaction [[Ionomycin co-treated with Tetradecanoylphorbol Acetate] results in increased secretion of IL2 protein] (PMID 29777833)
- [diethanolamine co-treated with Ionomycin co-treated with Tetradecanoylphorbol Acetate] results in decreased expression of IL2 mRNA (PMID 29594315)
- [Digoxin co-treated with Ionomycin co-treated with Tetradecanoylphorbol Acetate] results in decreased expression of IL2 mRNA (PMID 29594315)
- [Dimethyl Sulfoxide co-treated with Ionomycin co-treated with Tetradecanoylphorbol Acetate] results in increased expression of IL2 mRNA (PMID 29594315)
- [Formaldehyde co-treated with Ionomycin co-treated with Tetradecanoylphorbol Acetate] results in decreased expression of IL2 mRNA (PMID 29594315)
- [FR 167653 co-treated with Ionomycin co-treated with Tetradecanoylphorbol Acetate] results in decreased expression of IL2 mRNA (PMID 29594315)
- glyceryl 2-arachidonate metabolite inhibits the reaction [[Tetradecanoylphorbol Acetate co-treated with Calcium Ionophores] results in increased secretion of IL2 protein] (PMID 21511917)
- Go 6976 inhibits the reaction [pomalidomide promotes the reaction [[Tetradecanoylphorbol Acetate co-treated with Ionomycin] results in increased expression of IL2 protein]] (PMID 16241859)
- [Histamine co-treated with Ionomycin co-treated with Tetradecanoylphorbol Acetate] results in decreased expression of IL2 mRNA (PMID 29594315)
- Hydrocortisone affects the reaction [[Ionomycin co-treated with Tetradecanoylphorbol Acetate] results in increased secretion of IL2 protein] (PMID 29777833)
- [Hydrocortisone co-treated with Ionomycin co-treated with Tetradecanoylphorbol Acetate] results in decreased expression of IL2 mRNA (PMID 29594315)
- [Hydrogen Peroxide co-treated with Ionomycin co-treated with Tetradecanoylphorbol Acetate] results in decreased expression of IL2 mRNA (PMID 29594315)
- hydroquinone inhibits the reaction [Tetradecanoylphorbol Acetate results in increased expression of IL2 protein] (PMID 9571986)
- IL2 protein promotes the reaction [Tetradecanoylphorbol Acetate results in increased phosphorylation of RB1 protein] (PMID 12421932)
- [Ionomycin co-treated with Tetradecanoylphorbol Acetate] results in increased activity of IL2 promoter (PMID 21569788)
- [Ionomycin co-treated with Tetradecanoylphorbol Acetate] results in increased expression of IL2 protein (PMID 12165276, 17615583, 25073960)
- [Ionomycin co-treated with Tetradecanoylphorbol Acetate] results in increased secretion of IL2 protein (PMID 17685462, 21075198, 29777833)
- [Isoniazid co-treated with Ionomycin co-treated with Tetradecanoylphorbol Acetate] results in decreased expression of IL2 mRNA (PMID 29594315)
- [isophorone diisocyanate co-treated with Ionomycin co-treated with Tetradecanoylphorbol Acetate] results in decreased expression of IL2 mRNA (PMID 29594315)
- [lead acetate co-treated with Ionomycin co-treated with Tetradecanoylphorbol Acetate] results in decreased expression of IL2 mRNA (PMID 29594315)
- Lenalidomide promotes the reaction [[Tetradecanoylphorbol Acetate co-treated with Ionomycin] results in increased secretion of IL2 protein] (PMID 16241859)
- [Lipopolysaccharides co-treated with Tetradecanoylphorbol Acetate] results in increased expression of IL2 protein (PMID 17051331)
- [Lithium Carbonate co-treated with Ionomycin co-treated with Tetradecanoylphorbol Acetate] results in decreased expression of IL2 mRNA (PMID 29594315)
- Manganese promotes the reaction [Tetradecanoylphorbol Acetate results in increased expression of IL2 mRNA] (PMID 22561169)
- Manganese promotes the reaction [Tetradecanoylphorbol Acetate results in increased expression of IL2 protein] (PMID 22561169)
- Mesalamine inhibits the reaction [Tetradecanoylphorbol Acetate results in increased expression of IL2 protein] (PMID 7815356)
- [Methotrexate co-treated with Ionomycin co-treated with Tetradecanoylphorbol Acetate] results in increased expression of IL2 mRNA (PMID 29594315)
- [Minocycline co-treated with Ionomycin co-treated with Tetradecanoylphorbol Acetate] results in decreased expression of IL2 mRNA (PMID 29594315)
- [Mitomycin co-treated with Ionomycin co-treated with Tetradecanoylphorbol Acetate] results in decreased expression of IL2 mRNA (PMID 29594315)
- monocyte locomotion inhibitory factor promotes the reaction [Tetradecanoylphorbol Acetate results in increased secretion of IL2 protein] (PMID 16374615)
- [Mycophenolic Acid co-treated with Ionomycin co-treated with Tetradecanoylphorbol Acetate] results in increased expression of IL2 mRNA (PMID 29594315)
- [Niacinamide co-treated with Ionomycin co-treated with Tetradecanoylphorbol Acetate] results in increased expression of IL2 mRNA (PMID 29594315)
- nickel chloride inhibits the reaction [[Ionomycin co-treated with Tetradecanoylphorbol Acetate] results in increased activity of IL2 promoter] (PMID 21569788)
- [nickel sulfate co-treated with Ionomycin co-treated with Tetradecanoylphorbol Acetate] results in decreased expression of IL2 mRNA (PMID 29594315)
- [Nitrofurazone co-treated with Ionomycin co-treated with Tetradecanoylphorbol Acetate] results in decreased expression of IL2 mRNA (PMID 29594315)
- norcantharidin inhibits the reaction [[Ionomycin co-treated with Tetradecanoylphorbol Acetate] results in increased secretion of IL2 protein] (PMID 21075198)
- Oils, Volatile inhibits the reaction [[Tetradecanoylphorbol Acetate co-treated with Calcimycin] results in increased expression of and results in increased secretion of IL2 protein] (PMID 23941771)
- Oils, Volatile inhibits the reaction [[Tetradecanoylphorbol Acetate co-treated with Calcimycin] results in increased expression of IL2 mRNA] (PMID 23941771)
- [Pentamidine co-treated with Ionomycin co-treated with Tetradecanoylphorbol Acetate] results in decreased expression of IL2 mRNA (PMID 29594315)
- Peptides inhibits the reaction [[Tetradecanoylphorbol Acetate co-treated with Ionomycin] results in increased expression of IL2 protein] (PMID 34051231)
- Plant Oils inhibits the reaction [[Tetradecanoylphorbol Acetate co-treated with Calcimycin] results in increased expression of and results in increased secretion of IL2 protein] (PMID 23941771)
- Plant Oils inhibits the reaction [[Tetradecanoylphorbol Acetate co-treated with Calcimycin] results in increased expression of IL2 mRNA] (PMID 23941771)
- PLD2 protein promotes the reaction [[Tetradecanoylphorbol Acetate co-treated with Ionomycin] results in increased expression of IL2 protein] (PMID 18423386)
- pomalidomide promotes the reaction [[Tetradecanoylphorbol Acetate co-treated with Ionomycin] results in increased expression of IL2 mRNA] (PMID 16241859)
- pomalidomide promotes the reaction [[Tetradecanoylphorbol Acetate co-treated with Ionomycin] results in increased expression of IL2 protein] (PMID 16241859)
- pomalidomide promotes the reaction [[Tetradecanoylphorbol Acetate co-treated with Ionomycin] results in increased secretion of IL2 protein] (PMID 16241859)
- Pyrazoles analog inhibits the reaction [[Tetradecanoylphorbol Acetate co-treated with Ionomycin] results in increased expression of IL2 mRNA] (PMID 11592964)
- Pyrazoles analog inhibits the reaction [[Tetradecanoylphorbol Acetate co-treated with Ionomycin] results in increased secretion of IL2 mRNA] (PMID 11592964)
- [Pyrimethamine co-treated with Ionomycin co-treated with Tetradecanoylphorbol Acetate] results in decreased expression of IL2 mRNA (PMID 29594315)
- pyrrolidine dithiocarbamic acid inhibits the reaction [[Tetradecanoylphorbol Acetate co-treated with Ionomycin] results in increased expression of IL2 mRNA] (PMID 15477007)
- Quercetin inhibits the reaction [[Tetradecanoylphorbol Acetate co-treated with Ionomycin] results in increased expression of IL2 mRNA] (PMID 19880376)
- Resveratrol inhibits the reaction [[Tetradecanoylphorbol Acetate co-treated with Ionomycin] results in increased expression of IL2 protein] (PMID 16154495)
- [Ribavirin co-treated with Ionomycin co-treated with Tetradecanoylphorbol Acetate] results in increased expression of IL2 mRNA (PMID 29594315)
- rottlerin inhibits the reaction [pomalidomide promotes the reaction [[Tetradecanoylphorbol Acetate co-treated with Ionomycin] results in increased expression of IL2 protein]] (PMID 16241859)
- SB 203580 inhibits the reaction [norcantharidin inhibits the reaction [[Ionomycin co-treated with Tetradecanoylphorbol Acetate] results in increased secretion of IL2 protein]] (PMID 21075198)
- [Sirolimus co-treated with Ionomycin co-treated with Tetradecanoylphorbol Acetate] results in increased expression of IL2 mRNA (PMID 29594315)
- Sodium Acetate inhibits the reaction [[Ionomycin co-treated with Tetradecanoylphorbol Acetate] results in increased activity of IL2 protein] (PMID 17615583)
- sodium bichromate inhibits the reaction [[Ionomycin co-treated with Tetradecanoylphorbol Acetate] results in increased secretion of IL2 protein] (PMID 17685462)
- [sodium bromate co-treated with Ionomycin co-treated with Tetradecanoylphorbol Acetate] results in decreased expression of IL2 mRNA (PMID 29594315)
- Spironolactone inhibits the reaction [[Tetradecanoylphorbol Acetate co-treated with Lipopolysaccharides] results in increased expression of IL2 protein] (PMID 17051331)
- [Sulfasalazine co-treated with Ionomycin co-treated with Tetradecanoylphorbol Acetate] results in decreased expression of IL2 mRNA (PMID 29594315)
- Sulfasalazine inhibits the reaction [[Tetradecanoylphorbol Acetate co-treated with Lipopolysaccharides] results in increased expression of IL2 protein] (PMID 17051331)
- T 0070907 inhibits the reaction [ciglitazone inhibits the reaction [[Tetradecanoylphorbol Acetate co-treated with Calcium Ionophores] results in increased secretion of IL2 protein]] (PMID 21511917)
- T 0070907 inhibits the reaction [glyceryl 2-arachidonate metabolite inhibits the reaction [[Tetradecanoylphorbol Acetate co-treated with Calcium Ionophores] results in increased secretion of IL2 protein]] (PMID 21511917)
- T 0070907 promotes the reaction [[Tetradecanoylphorbol Acetate co-treated with Calcium Ionophores] results in increased secretion of IL2 protein] (PMID 21511917)
- [Tacrolimus co-treated with Ionomycin co-treated with Tetradecanoylphorbol Acetate] results in decreased expression of IL2 mRNA (PMID 29594315)
- Tacrolimus inhibits the reaction [[Tetradecanoylphorbol Acetate co-treated with Calcimycin] results in increased expression of IL2 protein] (PMID 1371491)
- Tacrolimus inhibits the reaction [Tetradecanoylphorbol Acetate results in increased expression of IL2 mRNA] (PMID 24603311)
- [Tetradecanoylphorbol Acetate co-treated with Calcimycin] results in increased expression of and results in increased secretion of IL2 protein (PMID 23941771)
- [Tetradecanoylphorbol Acetate co-treated with Calcimycin] results in increased expression of IL2 mRNA (PMID 23941771)
- [Tetradecanoylphorbol Acetate co-treated with Calcimycin] results in increased expression of IL2 protein (PMID 1371491)
- [Tetradecanoylphorbol Acetate co-treated with Calcium Ionophores] results in increased secretion of IL2 protein (PMID 21511917)
- [Tetradecanoylphorbol Acetate co-treated with Ionomycin] results in increased expression of IL2 mRNA (PMID 11592964, 12812920, 15477007)
- [Tetradecanoylphorbol Acetate co-treated with Ionomycin] results in increased expression of IL2 protein (PMID 12812920, 16154495, 16241859)
- [Tetradecanoylphorbol Acetate co-treated with Ionomycin] results in increased secretion of IL2 mRNA (PMID 11592964)
- [Tetradecanoylphorbol Acetate co-treated with Ionomycin] results in increased secretion of IL2 protein (PMID 15379866, 16241859)
- Tretinoin promotes the reaction [Tetradecanoylphorbol Acetate results in increased secretion of IL2 protein] (PMID 12421932)
- [Trichloroacetic Acid co-treated with Tetradecanoylphorbol Acetate co-treated with Ionomycin] results in increased expression of IL2 mRNA (PMID 26343699)
- [Trichloroacetic Acid co-treated with Tetradecanoylphorbol Acetate co-treated with Ionomycin] results in increased expression of IL2 protein (PMID 26343699)
- [Trichloroethylene co-treated with Tetradecanoylphorbol Acetate co-treated with Ionomycin] results in increased expression of IL2 mRNA (PMID 26343699)
- [Trichloroethylene co-treated with Tetradecanoylphorbol Acetate co-treated with Ionomycin] results in increased expression of IL2 protein (PMID 26343699)
- [triethanolamine co-treated with Ionomycin co-treated with Tetradecanoylphorbol Acetate] results in decreased expression of IL2 mRNA (PMID 29594315)
- [Vehicle Emissions co-treated with Ionomycin co-treated with Tetradecanoylphorbol Acetate] results in decreased expression of IL2 mRNA (PMID 29594315)
- [Warfarin co-treated with Ionomycin co-treated with Tetradecanoylphorbol Acetate] results in increased expression of IL2 mRNA (PMID 29594315)
- Zinc deficiency affects the reaction [[Tetradecanoylphorbol Acetate co-treated with Ionomycin] results in increased expression of IL2 mRNA] (PMID 12812920)
- Zinc Sulfate inhibits the reaction [Tetradecanoylphorbol Acetate results in increased expression of IL2 mRNA] (PMID 16055081)
- [Dichloroacetic Acid co-treated with Tetradecanoylphorbol Acetate co-treated with Ionomycin] results in increased expression of IL2RA protein (PMID 26343699)
- [Ionomycin co-treated with Tetradecanoylphorbol Acetate] results in increased secretion of IL2RA protein (PMID 8586487)
- Mesalamine inhibits the reaction [Tetradecanoylphorbol Acetate results in increased expression of IL2RA protein] (PMID 7815356)
- Sirolimus inhibits the reaction [[Ionomycin co-treated with Tetradecanoylphorbol Acetate] results in increased secretion of IL2RA protein] (PMID 8586487)
- Sirolimus inhibits the reaction [Tetradecanoylphorbol Acetate results in increased secretion of IL2RA protein] (PMID 8586487)
- Sulfasalazine inhibits the reaction [Tetradecanoylphorbol Acetate results in increased expression of IL2RA protein] (PMID 7815356)
- [Trichloroacetic Acid co-treated with Tetradecanoylphorbol Acetate co-treated with Ionomycin] results in increased expression of IL2RA protein (PMID 26343699)
- [Trichloroethylene co-treated with Tetradecanoylphorbol Acetate co-treated with Ionomycin] results in increased expression of IL2RA protein (PMID 26343699)
- [Zinc co-treated with Tetradecanoylphorbol Acetate] affects the expression of IL2RA mRNA (PMID 16979875)
- [bathocuproine sulfonate co-treated with pyrrolidine dithiocarbamic acid] inhibits the reaction [[Tetradecanoylphorbol Acetate co-treated with Ionomycin] results in increased expression of IL2RB mRNA] (PMID 15477007)
- pyrrolidine dithiocarbamic acid inhibits the reaction [[Tetradecanoylphorbol Acetate co-treated with Ionomycin] results in increased expression of IL2RB mRNA] (PMID 15477007)
- [Tetradecanoylphorbol Acetate co-treated with Ionomycin] results in increased expression of IL2RB mRNA (PMID 15477007)
- [Zinc co-treated with Tetradecanoylphorbol Acetate] affects the expression of IL3 mRNA (PMID 16979875)
- FK3453 inhibits the reaction [Tetradecanoylphorbol Acetate results in increased expression of IL33 mRNA] (PMID 35717073)
- 4'-hydroxydiclofenac affects the reaction [[Ionomycin co-treated with Tetradecanoylphorbol Acetate] results in increased secretion of IL4 protein] (PMID 29777833)
- Amiodarone inhibits the reaction [[Ionomycin co-treated with Tetradecanoylphorbol Acetate] results in increased expression of IL4 protein] (PMID 25073960)
- [Calcimycin co-treated with Tetradecanoylphorbol Acetate] results in increased expression of IL4 mRNA (PMID 21515303)
- [Calcitriol co-treated with Tetradecanoylphorbol Acetate co-treated with Lipopolysaccharides co-treated with IL4 protein] affects the phosphorylation of STAT6 protein (PMID 26091108)
- [Calcitriol co-treated with Tetradecanoylphorbol Acetate co-treated with Lipopolysaccharides co-treated with IL4 protein co-treated with Nanotubes, Carbon] affects the phosphorylation of STAT6 protein (PMID 26091108)
- chrysin inhibits the reaction [[Calcimycin co-treated with Tetradecanoylphorbol Acetate] results in increased expression of IL4 mRNA] (PMID 21515303)
- Cyclosporine inhibits the reaction [[Tetradecanoylphorbol Acetate co-treated with Calcimycin] results in increased expression of IL4 protein] (PMID 1371491)
- cyfluthrin inhibits the reaction [Tetradecanoylphorbol Acetate results in increased secretion of IL4 protein] (PMID 12755381)
- hispidulin inhibits the reaction [[Tetradecanoylphorbol Acetate co-treated with Calcimycin] results in increased expression of IL4 mRNA] (PMID 31195760)
- Houttuynia cordata extract inhibits the reaction [[Tetradecanoylphorbol Acetate co-treated with Calcimycin] results in increased expression of IL4 protein] (PMID 18325701)
- [Ionomycin co-treated with Tetradecanoylphorbol Acetate] results in increased expression of IL4 protein (PMID 25073960)
- [Ionomycin co-treated with Tetradecanoylphorbol Acetate] results in increased secretion of IL4 protein (PMID 17685462, 29777833)
- Luteolin inhibits the reaction [[Calcimycin co-treated with Tetradecanoylphorbol Acetate] results in increased expression of IL4] (PMID 16601352)
- sodium bichromate inhibits the reaction [[Ionomycin co-treated with Tetradecanoylphorbol Acetate] results in increased secretion of IL4 protein] (PMID 17685462)
- Tacrolimus inhibits the reaction [[Tetradecanoylphorbol Acetate co-treated with Calcimycin] results in increased expression of IL4 protein] (PMID 1371491)
- [Tetradecanoylphorbol Acetate co-treated with Calcimycin] results in increased expression of IL4 mRNA (PMID 31195760)
- [Tetradecanoylphorbol Acetate co-treated with Calcimycin] results in increased expression of IL4 protein (PMID 1371491)
- [Tetradecanoylphorbol Acetate co-treated with Ionomycin] results in increased expression of IL4 protein (PMID 17572062)
- [Zinc co-treated with Tetradecanoylphorbol Acetate] affects the expression of IL4 mRNA (PMID 16979875)
- 2-hydroxy-4-(2,2,3,3,3-pentafluoropropoxy)benzoic acid inhibits the reaction [[Tetradecanoylphorbol Acetate co-treated with Ionomycin] results in increased expression of IL5 mRNA] (PMID 17475810)
- Cyclosporine inhibits the reaction [[Tetradecanoylphorbol Acetate co-treated with Calcimycin] results in increased expression of IL5 protein] (PMID 1371491)
- Cyclosporine inhibits the reaction [[Tetradecanoylphorbol Acetate co-treated with Ionomycin] results in increased expression of IL5 mRNA] (PMID 17475810)
- Houttuynia cordata extract inhibits the reaction [[Tetradecanoylphorbol Acetate co-treated with Calcimycin] results in increased expression of IL5 protein] (PMID 18325701)
- [Ionomycin co-treated with Tetradecanoylphorbol Acetate] results in increased secretion of IL5 protein (PMID 17685462)
- monocyte locomotion inhibitory factor inhibits the reaction [Tetradecanoylphorbol Acetate results in increased secretion of IL5 protein] (PMID 16374615)
- sodium bichromate inhibits the reaction [[Ionomycin co-treated with Tetradecanoylphorbol Acetate] results in increased secretion of IL5 protein] (PMID 17685462)
- Tacrolimus inhibits the reaction [[Tetradecanoylphorbol Acetate co-treated with Calcimycin] results in increased expression of IL5 protein] (PMID 1371491)
- [Tetradecanoylphorbol Acetate co-treated with Calcimycin] results in increased expression of IL5 protein (PMID 1371491)
- [Tetradecanoylphorbol Acetate co-treated with Ionomycin] results in increased expression of IL5 mRNA (PMID 17475810)
- [Tetradecanoylphorbol Acetate co-treated with Ionomycin] results in increased expression of IL5 protein (PMID 17572062)
- 3'(R)-O-beta-D-glucopyranosyl-3',4'-dihydroxanthyletin inhibits the reaction [[Tetradecanoylphorbol Acetate co-treated with Calcimycin] results in increased expression of IL6 mRNA] (PMID 30496664)
- 4'-hydroxydiclofenac affects the reaction [[Ionomycin co-treated with Tetradecanoylphorbol Acetate] results in increased secretion of IL6 protein] (PMID 29777833)
- 5,3'-dihydroxy-3,6,7,8,4'-pentamethoxyflavone inhibits the reaction [Tetradecanoylphorbol Acetate results in increased expression of IL6 mRNA] (PMID 20438634)
- Acetaminophen affects the reaction [[Ionomycin co-treated with Tetradecanoylphorbol Acetate] results in increased secretion of IL6 protein] (PMID 29777833)
- Benzofurans analog inhibits the reaction [Tetradecanoylphorbol Acetate results in increased expression of and results in increased secretion of IL6 protein] (PMID 30696844)
- Benzofurans analog inhibits the reaction [Tetradecanoylphorbol Acetate results in increased expression of IL6 mRNA] (PMID 30696844)
- bisindolylmaleimide inhibits the reaction [Tetradecanoylphorbol Acetate results in increased expression of IL6 protein] (PMID 24951586)
- bisphenol A affects the reaction [[Ionomycin co-treated with Tetradecanoylphorbol Acetate] results in increased secretion of IL6 protein] (PMID 29777833)
- [bisphenol A co-treated with Tetradecanoylphorbol Acetate] results in increased expression of and results in increased secretion of IL6 protein (PMID 25128825)
- [bisphenol A co-treated with Tetradecanoylphorbol Acetate] results in increased expression of IL6 mRNA (PMID 25128825)
- [Calcimycin co-treated with Tetradecanoylphorbol Acetate] results in increased expression of IL6 mRNA (PMID 21515303)
- chrysin inhibits the reaction [[Calcimycin co-treated with Tetradecanoylphorbol Acetate] results in increased expression of IL6 mRNA] (PMID 21515303)
- Desipramine inhibits the reaction [Tetradecanoylphorbol Acetate results in increased expression of IL6 mRNA] (PMID 24951586)
- Desipramine inhibits the reaction [Tetradecanoylphorbol Acetate results in increased expression of IL6 protein] (PMID 24951586)
- Dexamethasone inhibits the reaction [[Tetradecanoylphorbol Acetate co-treated with Calcimycin] results in increased expression of IL6 protein] (PMID 24131540)
- Dexamethasone inhibits the reaction [Tetradecanoylphorbol Acetate results in increased expression of IL6 mRNA] (PMID 30696844)
- Diclofenac affects the reaction [[Ionomycin co-treated with Tetradecanoylphorbol Acetate] results in increased secretion of IL6 protein] (PMID 29777833)
- eriodictyol inhibits the reaction [Tetradecanoylphorbol Acetate results in increased expression of IL6 mRNA] (PMID 20438634)
- fargesin inhibits the reaction [Tetradecanoylphorbol Acetate results in increased expression of IL6 mRNA] (PMID 30919561)
- fargesin inhibits the reaction [Tetradecanoylphorbol Acetate results in increased secretion of IL6 protein] (PMID 30919561)
- fisetin inhibits the reaction [[Tetradecanoylphorbol Acetate co-treated with Calcimycin] results in increased expression of IL6 mRNA] (PMID 18958421)
- fisetin inhibits the reaction [[Tetradecanoylphorbol Acetate co-treated with Calcimycin] results in increased secretion of IL6 protein] (PMID 18958421)
- fraxetin inhibits the reaction [[Tetradecanoylphorbol Acetate co-treated with Calcimycin] results in increased expression of IL6 mRNA] (PMID 30496664)
- Fulvestrant inhibits the reaction [[bisphenol A co-treated with Tetradecanoylphorbol Acetate] results in increased expression of IL6 protein] (PMID 25128825)
- galangin inhibits the reaction [[Tetradecanoylphorbol Acetate co-treated with Calcimycin] results in increased expression of IL6 mRNA] (PMID 23535185)
- geraniol inhibits the reaction [[Tetradecanoylphorbol Acetate co-treated with Calcimycin] results in increased expression of and results in increased secretion of IL6 protein] (PMID 30254419)
- geraniol inhibits the reaction [[Tetradecanoylphorbol Acetate co-treated with Calcimycin] results in increased expression of IL6 mRNA] (PMID 30254419)
- [Ionomycin co-treated with Tetradecanoylphorbol Acetate] results in increased secretion of IL6 protein (PMID 17685462, 29777833)
- isopraeroside IV inhibits the reaction [[Tetradecanoylphorbol Acetate co-treated with Calcimycin] results in increased expression of IL6 mRNA] (PMID 30496664)
- kaempferol inhibits the reaction [Tetradecanoylphorbol Acetate results in increased expression of IL6 mRNA] (PMID 20438634)
- levistolide A inhibits the reaction [[Tetradecanoylphorbol Acetate co-treated with Calcimycin] results in increased expression of IL6 mRNA] (PMID 30496664)
- [Lipopolysaccharides co-treated with Tetradecanoylphorbol Acetate] results in increased expression of IL6 mRNA (PMID 9122163)
- [Lipopolysaccharides co-treated with Tetradecanoylphorbol Acetate] results in increased expression of IL6 protein (PMID 17051331)
- magnolin inhibits the reaction [Tetradecanoylphorbol Acetate results in increased expression of IL6 mRNA] (PMID 30919561)
- magnolin inhibits the reaction [Tetradecanoylphorbol Acetate results in increased secretion of IL6 protein] (PMID 30919561)
- magnolin promotes the reaction [SB 203580 inhibits the reaction [Tetradecanoylphorbol Acetate results in increased expression of IL6 mRNA]] (PMID 30919561)
- magnolin promotes the reaction [SB 203580 inhibits the reaction [Tetradecanoylphorbol Acetate results in increased secretion of IL6 protein]] (PMID 30919561)
- monocyte locomotion inhibitory factor inhibits the reaction [Tetradecanoylphorbol Acetate results in increased secretion of IL6 protein] (PMID 16374615)
- myricetin inhibits the reaction [[Tetradecanoylphorbol Acetate co-treated with Calcimycin] results in increased secretion of IL6 protein] (PMID 18958421)
- naringin inhibits the reaction [[Tetradecanoylphorbol Acetate co-treated with Calcimycin] results in increased expression of IL6 mRNA] (PMID 24131540)
- naringin inhibits the reaction [[Tetradecanoylphorbol Acetate co-treated with Calcimycin] results in increased expression of IL6 protein] (PMID 24131540)
- NFKBIA protein inhibits the reaction [Tetradecanoylphorbol Acetate results in increased expression of IL6 protein] (PMID 10072544)
- Plant Extracts inhibits the reaction [[Tetradecanoylphorbol Acetate co-treated with Calcimycin] results in increased expression of IL6 mRNA] (PMID 19118619, 19665545)
- Plant Extracts inhibits the reaction [[Tetradecanoylphorbol Acetate co-treated with Calcimycin] results in increased secretion of IL6 protein] (PMID 19118619, 19665545)
- Plant Preparations inhibits the reaction [[Tetradecanoylphorbol Acetate co-treated with Calcimycin] results in increased expression of IL6 mRNA] (PMID 24131540)
- Plant Preparations inhibits the reaction [[Tetradecanoylphorbol Acetate co-treated with Calcimycin] results in increased expression of IL6 protein] (PMID 24131540)
- prolinedithiocarbamate inhibits the reaction [[bisphenol A co-treated with Tetradecanoylphorbol Acetate] results in increased expression of IL6 protein] (PMID 25128825)
- pyrazolanthrone inhibits the reaction [[Tetradecanoylphorbol Acetate co-treated with Calcimycin] results in increased expression of IL6 mRNA] (PMID 23535185)
- pyrrolidine dithiocarbamic acid inhibits the reaction [[Tetradecanoylphorbol Acetate co-treated with Calcimycin] results in increased expression of IL6 mRNA] (PMID 23535185)
- Quercetin inhibits the reaction [[Tetradecanoylphorbol Acetate co-treated with Calcimycin] results in increased expression of IL6 mRNA] (PMID 17588137, 18958421)
- Quercetin inhibits the reaction [[Tetradecanoylphorbol Acetate co-treated with Calcimycin] results in increased secretion of IL6 protein] (PMID 17588137, 18958421)
- Quercetin inhibits the reaction [Tetradecanoylphorbol Acetate results in increased expression of IL6 mRNA] (PMID 20438634)
- Quercetin inhibits the reaction [Tetradecanoylphorbol Acetate results in increased secretion of IL6 protein] (PMID 20438634)
- Resveratrol inhibits the reaction [[Tetradecanoylphorbol Acetate co-treated with Calcimycin] results in increased expression of and results in increased secretion of IL6 protein] (PMID 19416633)
- Resveratrol inhibits the reaction [[Tetradecanoylphorbol Acetate co-treated with Calcimycin] results in increased expression of IL6 mRNA] (PMID 19416633)
- Rutin inhibits the reaction [[Tetradecanoylphorbol Acetate co-treated with Calcimycin] results in increased expression of IL6 mRNA] (PMID 18958421)
- Rutin inhibits the reaction [[Tetradecanoylphorbol Acetate co-treated with Calcimycin] results in increased secretion of IL6 protein] (PMID 18958421)
- SB 203580 inhibits the reaction [[Tetradecanoylphorbol Acetate co-treated with Calcimycin] results in increased expression of IL6 mRNA] (PMID 23535185)
- SB 203580 inhibits the reaction [Tetradecanoylphorbol Acetate results in increased expression of IL6 mRNA] (PMID 30919561)
- SB 203580 inhibits the reaction [Tetradecanoylphorbol Acetate results in increased secretion of IL6 protein] (PMID 30919561)
- SB 203580 promotes the reaction [magnolin inhibits the reaction [Tetradecanoylphorbol Acetate results in increased expression of IL6 mRNA]] (PMID 30919561)
